# thrombospondin 1
KEGG ortholog K16857
Symbol: THBS1

[Pathways]
Rap1 signaling pathway (map04015)
p53 signaling pathway (map04115)
Phagosome (map04145)
Efferocytosis (map04148)
PI3K-Akt signaling pathway (map04151)
TGF-beta signaling pathway (map04350)
Focal adhesion (map04510)
ECM-receptor interaction (map04512)
Integrin signaling (map04518)
Cytoskeleton in muscle cells (map04820)
Malaria (map05144)
Human papillomavirus infection (map05165)
Proteoglycans in cancer (map05205)
MicroRNAs in cancer (map05206)
Bladder cancer (map05219)

[Functional classification]
KEGG Orthology (KO) > Brite Hierarchies > Protein families: genetic information processing > Membrane trafficking
KEGG Orthology (KO) > Brite Hierarchies > Protein families: signaling and cellular processes > Glycosaminoglycan binding proteins
Membrane trafficking > Endocytosis > Phagocytosis > Opsonins
Glycosaminoglycan binding proteins > Heparan sulfate / Heparin > Extracellular matrix molecules

[Genes in model organisms]
Homo sapiens (human): THBS1
Mus musculus (house mouse): Thbs1
Rattus norvegicus (rat): Thbs1
Danio rerio (zebrafish): thbs1a, thbs1b

[References]
Lawler J and Hynes RO. The structure of human thrombospondin, an adhesive glycoprotein with multiple calcium-binding sites and homologies with several different proteins. J Cell Biol 103:1635-48 (1986) PMID:2430973
Christopherson KS et al. Thrombospondins are astrocyte-secreted proteins that promote CNS synaptogenesis. Cell 120:421-33 (2005) doi:10.1016/j.cell.2004.12.020
